Nlrp9b (MGI:MGI:2675377)
GO-CAM causal activity model. Organism: Mus musculus.

Annotated activities:
- Nlrp9b acts causally upstream of or within blastocyst development [PMID 32413845]
- Nlrp9b has protein binding; input Ooep [PMID 32413845]
- Nlrp9b has protein binding; input Khdc3 [PMID 32413845]
- Nlrp9b has protein binding; input Nlrp5 [PMID 32413845]